Pathway figure: Impact of LC progression on the PFME
Paper: Reprogrammed Fibrotic Niche Fuels Lung Cancer Initiation and Reciprocal Remodeling. Zhufeng Hu, et al. Int J Biol Sci. 2026;22(4). PMC12905585, F6
Text mining of the figure suggests these Homo sapiens genes: MMP3, MMP7, MMP9, ACLY, FASN

Caption: Schematic diagram of the impact of LC progression on the PFME. Crosstalk between the Wnt/β-catenin pathway and TGF-β can stimulate the proliferation and differentiation of myofibroblasts. Meanwhile, tumor cells secrete pro-fibrotic factors such as PDGF, VEGF, and FGF. Tumor-associated stromal remodeling can promote the progression of PF. Increased ECM stiffness activates the YAP/TAZ pathway, driving fibroblast activation and fibrosis, thus forming a feedback loop. Metabolic changes in tumor cells also promote PF progression. Additionally, tumor-targeted therapies, such as radiotherapy, chemotherapy, and targeted therapy, may also increase the potential risk of exacerbating PF. Copyrighted from the BioRender platform
